Data on one enzyme class from the literature (BRENDA) (part 5 of 5)
Reaction: phosphatidylcholine + a sterol = 1-acylglycerophosphocholine + a sterol ester

Soupene, E.; Borja, M.S.; Borda, M.; Larkin, S.K.; Kuypers, F.A. Featured article alterations of lecithin cholesterol acyltransferase activity and apolipoprotein A-I functionality in human sickle blood (2016), Exp. Biol. Med. (Maywood), 241, 1933-1942 .
Organisms: Homo sapiens
Substrates and products: phosphatidylcholine + cholesterol -> 1-acylglycerophosphocholine + cholesterol ester
Function: malfunction (the enzyme activity is reduced in sickle cell disease)
Expression: down-regulated (in blood plasma from sickle cell disease patients, the enzyme concentrations are lower than in normal blood)
Source tissue: blood plasma

Abid, D.; Mokhtari-Soulimane, N.; Merzouk, H.; Narce, M. Linseed oil supplementation improves lecithin cholesterol acyltransferase and tissue lipase activities in pregnant obese rats and their offspring (2016), Int. J. Pharm. Pharm. Sci., 8, 194-200 .
Organisms: Rattus norvegicus
Substrates and products: phosphatidylcholine + cholesterol -> 1-acylglycerophosphocholine + cholesteryl ester
Expression: down-regulated (adult rats from cafeteria-fed (palatable rich-fat diet enriched or non-enriched with linseed oil at 2.5%) dams show a significant reduction of serum enzyme activity compared to control rats)
Source tissue: serum

Gunawardane, R.; Fordstrom, P.; Piper, D.; Masterman, S.; Siu, S.; Liu, D.; Brown, M.; Lu, M.; Tang, J.; Zhang, R.; Cheng, J.; Gates, A.; Meininger, D.; Chan, J.; Carlson, T.; Walker, N.; Schwarz, M.; Delaney, J.; Zhou, M. Agonistic human antibodies binding to lecithin-cholesterol acyltransferase modulate high density lipoprotein metabolism (2016), J. Biol. Chem., 291, 2799-2811 .
Organisms: Homo sapiens, Macaca fascicularis
Substrates and products: L-alpha-phosphatidylcholine type XVI-E + cholesterol -> 1-acylglycerophosphocholine + cholesteryl ester [Homo sapiens, Macaca fascicularis]
Activators (+): antibody 27C3 (antibody 27C3 binds to and substantially enhances the activity of the enzyme) [Macaca fascicularis]; antibody 27C3 (antibody 27C3 binds to and substantially enhances the activity of the enzyme. 24 h after dosing 27C3, a 2.3fold increase of the serum enzyme enzyme activity is observed, followed by a steady elevation of enzyme activity that is sustained for about 20 days before gradually returning to baseline levels) [Homo sapiens]; antibody 14F11 does not enhances the enzyme activity [Homo sapiens, Macaca fascicularis]
Inhibitors (-): antibody 25B7 [Homo sapiens, Macaca fascicularis]; antibody 14F11 does not inhibit the enzyme activity [Homo sapiens, Macaca fascicularis]
Source tissue: blood plasma [Homo sapiens, Macaca fascicularis]
Variants: C31Y (the mutant has an about 10fold higher cholesterol esterification activity compared with wild type) [Homo sapiens]
Crystal structure: in complex with antibody 27C3, hanging drop vapor diffusion method, using 0.1 M HEPES (pH 7.0) and 5% (w/v) PEG 20000 [Homo sapiens]
Cloning: expressed in HEK-293S cells [Homo sapiens, Macaca fascicularis]
Purification: protein A affinity column chromatography, HisTrap column chromatography and Superdex S200 gel filtration [Homo sapiens, Macaca fascicularis]

Pszenny, V.; Ehrenman, K.; Romano, J.; Kennard, A.; Schultz, A.; Roos, D.; Grigg, M.; Carruthers, V.; Coppens, I. A lipolytic lecithin cholesterol acyltransferase secreted by Toxoplasma facilitates parasite replication and egress (2016), J. Biol. Chem., 291, 3725-3746 .
Organisms: Toxoplasma gondii, Toxoplasma gondii ATCC 50611
Substrates and products: phosphatidylcholine + cholesterol -> cholesteryl ester + lysophosphatidylcholine [Toxoplasma gondii, Toxoplasma gondii ATCC 50611]
Function: physiological function (LCAT-null parasites have impaired growth in vitro, reduced virulence in animals, and exhibit delays in egress from host cells. Parasites overexpressing LCAT show increased virulence and faster egress) [Toxoplasma gondii]
Localisation: plasma membrane (LCAT is stored in a subpopulation of dense granule secretory organelles, and following secretion, it localizes to the parasitophorous vacuole and parasite plasma membrane) [Toxoplasma gondii]; secretory vesicle (LCAT is stored in a subpopulation of dense granule secretory organelles, and following secretion, it localizes to the parasitophorous vacuole and parasite plasma membrane) [Toxoplasma gondii]
Subunits: x * 83000, full-lentgh protein, and x * 62000 + x * 33000, SDS-PAGE, x * 105000, coss-linked species, SDS-PAGE [Toxoplasma gondii]; protein is cleaved into two proteolytic fragments that share the residues of the catalytic triad and need to be reassembled to reconstitute enzymatic activity [Toxoplasma gondii]

Casteleijn, M.G.; Parkkila, P.; Viitala, T.; Koivuniemi, A. Interaction of lecithin cholesterol acyltransferase with lipid surfaces and apolipoprotein A-I-derived peptides (2018), J. Lipid Res., 59, 670-683 .
Organisms: Homo sapiens
Source tissue: commercial preparation
Crystal structure: molecular dynamics simulation. LCAT anchors itself to lipoprotein surfaces by utilizing nonpolar amino acids located in the membrane-binding domain and the active site tunnel opening. The membrane-anchoring hydrophobic amino acids attract cholesterol molecules next to them. The apolipoprotein A-I-derived peptides from the LCAT-activating region bind to LCAT and promote its lipid surface interactions, although some of these peptides do not bind lipids individually. The transfer free-energy of phospholipid from the lipid bilayer into the active site is consistent with the activation energy of LCAT

Dobiasova, M. Atherogenic impact of lecithin-cholesterol acyltransferase and its relation to cholesterol esterification rate in HDL (FER(HDL)) and AIP [log(TG/HDL-C)] biomarkers the butterfly effect? (2017), Physiol. Res., 66, 193-203 .
Organisms: Homo sapiens
Natural substrates and products: phosphatidylcholine + a sterol -> 1-acylglycerophosphocholine + a sterol ester
Substrates and products: high-density lipoprotein subfraction 3 functions as highly effective substrate; phosphatidylcholine + cerebrosterol -> 1-acylglycerophosphocholine + cerebrosteryl ester; phosphatidylcholine + cholesterol -> 1-acylglycerophosphocholine + cholesteryl ester
Inhibitors (-): high-density lipoprotein subfraction 2 functions as an inhibitor of the cholesterol esterification reaction
Source tissue: blood plasma
Post-translational modification: glycoprotein
Subunits: x * 67000, calculated from amino acid sequence

Romanow, W.; Piper, D.; Fordstrom, P.; Thibault, S.; Zhou, M.; Walker, N. BacMam production of active recombinant lecithin-cholesterol acyltransferase Expression, purification and characterization (2016), Protein Expr. Purif., 125, 1-6 .
Organisms: Homo sapiens
Subunits: x * 49000-62000, SDS-PAGE of recombinant constructs
Cloning: expression in HEK-293-6E cell, HEK-293S GnTI cell
Application: synthesis (baculovirus-mediated expression of LCAT in mammalian cells as a high-mannose glycoform suitable for deglycosylation by Endo H and its purification to homogeneity and characterization. Treatment of the protein with Endo H results in a recombinant protein product that retains its native form and is suitable for structural determination by X-ray crystallography)

Enzyme: EC 2.3.1.43: phosphatidylcholine-sterol O-acyltransferase.
Soupene 2016, Protein: LCAT (P04180)
Soupene 2016, Names used: LCAT; lecithin cholesterol acyltransferase; lecithin:cholesterol acyl-transferase
Abid 2016, Protein: Lcat (P18424)
Abid 2016, Names used: LCAT; lecithin cholesterol acyltransferase
Gunawardane 2016, Protein: LCAT (P04180) [Homo sapiens]; A0A2K5WDQ7 [Macaca fascicularis]
Gunawardane 2016, Names used: LCAT [Homo sapiens, Macaca fascicularis]; lecithin-cholesterol acyltransferase [Homo sapiens, Macaca fascicularis]
Pszenny 2016, Protein: TGME49_272420 (S8GJB1) [Toxoplasma gondii, Toxoplasma gondii ATCC 50611]
Pszenny 2016, Names used: TGME49_272420 [Toxoplasma gondii]
Casteleijn 2018, Protein: LCAT (P04180)
Dobiasova 2017, Protein: LCAT (P04180)
Dobiasova 2017, Names used: LCAT; lecithin-cholesterol acyltransferase
Romanow 2016b, Protein: LCAT (P04180)